probable nucleotidyl transferase (PA0597)

Organism: Pseudomonas aeruginosa PAO1
Location: Cytoplasmic
General function: biosynthetic process
Specific function: nucleotidyltransferase activity

Gene Ontology
Function: nucleotidyltransferase activity
Process: biosynthetic process